Relations of Homo sapiens TTC9C in Comparative Toxicogenomics Database, through Pathway Commons
This database curates links between chemicals and genes. Its gene-to-gene pairs are inferred by rule, often only because both genes are linked to the same chemical, so the cited papers may not show a direct effect.

TTC9C has its expression controlled by ESR2 [PMID 20884965].
TTC9C is affected by (-)-demecolcine [PMID 23649840]; 2-methylcholine [PMID 21179406]; Vincristine [PMID 23649840]; Zinc deficiency [PMID 15984569]; aristolochic acid A [PMID 33212167]; avobenzone [PMID 31016361]; bisphenol A [PMID 29275510, 34947998]; butanal [PMID 26079696]; copper(II) sulfate [PMID 19549813]; cyclosporin A [PMID 25562108]; ethyl methanesulfonate [PMID 23649840]; genistein [PMID 20884965]; hydrogen peroxide [PMID 20044591]; ivermectin [PMID 32959892]; leflunomide [PMID 28988120]; methyl methanesulfonate [PMID 23649840, 26011545]; perfluorooctanoic acid [PMID 26879310]; valproic acid [PMID 23179753, 25979313].